Orc2 (MGI:MGI:1328306)
GO-CAM causal activity model. Organism: Mus musculus.

Annotated activities:
- Orc2 has DNA replication origin binding [PMID 12941272]
Other statements:
- Orc2 (located in chromatin) [PMID 15983387]
- Orc2 (located in heterochromatin) [PMID 15998811]
- Orc2 (part of inner kinetochore) [PMID 14519686]
- Orc2 (part of nuclear origin of replication recognition complex) [PMID 12941272]